Simplified schematic of the RAS-RAF-MEK-ERK signaling pathway, the mutation sites and frequencies of key effectors, and their representative targeted inhibitors
Synergistic inhibition of MEK and reciprocal feedback networks for targeted intervention in malignancy. Yanan Li, et al. Cancer Biol Med. 2019 Aug;16(3):415-434. PMC6743629, F1

Candidate Mus musculus genes, from OCR of the figure and alias matching: ras, Grb2, Araf
